lipid-translocating exporter (lte) family protein
KEGG ortholog K29019
Symbol: RTA1, PUG1
